Caption: Synthesis pathway of AIE functional polymer, TPE-PEGA-Hyd.
Paper: Brush-like Polymer Prodrug with Aggregation-Induced Emission Features for Precise Intracellular Drug Tracking. Sanaz Naghibi, et al. Biosensors (Basel). 2022 Jun;12(6):373. PMC9221197, F1
Pathway figure: Brush-like Polymer Prodrug with Aggregation-Induced Emission Features for Precise Intracellular Drug Tracking
